Organism: Homo sapiens

Regulation collected from pathway and interaction resources:
1. AR (Androgen receptor) regulates transcription of [this gene product] [HTRIdb; PMID 20610535]

Intercellular roles and location: intracellular, transmembrane

Target: SELENOI
Identifier: Q9C0D9
Protein name: Ethanolaminephosphotransferase 1